RHEA:21176: L-idonate 5-dehydrogenase [NAD(P)(+)]

Enzyme classification: EC 1.1.1.264, L-idonate 5-dehydrogenase [NAD(P)(+)]
Equation: L-idonate + NADP(+) = 5-dehydro-D-gluconate + NADPH + H(+)
Left side:
- L-idonate: CHEBI:17796; formula C6H11O7, charge -1; SMILES O=C([O-])[C@H](O)[C@@H](O)[C@H](O)[C@@H](O)CO
- NADP(+) [NADP(3−)]: CHEBI:58349; formula C21H25N7O17P3, charge -3; SMILES NC(=O)c1ccc[n+]([C@@H]2O[C@H](COP(=O)([O-])OP(=O)([O-])OC[C@H]3O[C@@H](n4cnc5c(N)ncnc54)[C@H](OP(=O)([O-])[O-])[C@@H]3O)[C@@H](O)[C@H]2O)c1
Right side:
- 5-dehydro-D-gluconate: CHEBI:58143; formula C6H9O7, charge -1; SMILES O=C(CO)[C@@H](O)[C@H](O)[C@@H](O)C(=O)[O-]
- NADPH [NADPH(4−)]: CHEBI:57783; formula C21H26N7O17P3, charge -4; SMILES NC(=O)C1=CN([C@@H]2O[C@H](COP(=O)([O-])OP(=O)([O-])OC[C@H]3O[C@@H](n4cnc5c(N)ncnc54)[C@H](OP(=O)([O-])[O-])[C@@H]3O)[C@@H](O)[C@H]2O)C=CC1
- H(+) [hydron]: CHEBI:15378; formula H, charge 1; SMILES [H+]
Reaction SMILES (left to right): O=C([O-])[C@H](O)[C@@H](O)[C@H](O)[C@@H](O)CO.NC(=O)C1=CC=C[N+]([C@@H]2O[C@H](COP(=O)([O-])OP(=O)([O-])OC[C@H]3O[C@@H](N4C=NC5=C4N=CN=C5N)[C@H](OP(=O)([O-])[O-])[C@@H]3O)[C@@H](O)[C@H]2O)=C1>>O=C(CO)[C@@H](O)[C@H](O)[C@@H](O)C(=O)[O-].NC(=O)C1=CN([C@@H]2O[C@H](COP(=O)([O-])OP(=O)([O-])OC[C@H]3O[C@@H](N4C=NC5=C4N=CN=C5N)[C@H](OP(=O)([O-])[O-])[C@@H]3O)[C@@H](O)[C@H]2O)C=CC1.[H+]
Status: approved, chemically balanced.
Gene Ontology function: GO:0050572 L-idonate 5-dehydrogenase [NAD(P)+] activity
Cross-references: EcoCyc 1.1.1.264-RXN; MetaCyc 1.1.1.264-RXN; MetaCyc L-IDONATE-2-DEHYDROGENASE-RXN; KEGG R05684

Enzymes curated in Swiss-Prot (1 proteins, 1 organisms):
- Escherichia coli (strain K12): idnD, L-idonate 5-dehydrogenase (NAD(P)(+)) (P39346; experimental; PMID:9658018)

Literature: PMID:9658018
